Pathway figure: Schemes of kinetic model used as a base for simulation of isotopologue distribution
Paper: Unveiling the Metabolic Changes on Muscle Cell Metabolism Underlying p-Phenylenediamine Toxicity. Igor Marín de Mas, et al. Front Mol Biosci. 2017;4:8. PMC5338303, Figure 2
Automatic matches of the figure's words to Homo sapiens gene names (unchecked): MAL, CIT, PC, TK2

Caption: The schemes of kinetic model used as a base for simulation of isotopologue distribution. Arrows represent biochemical reactions connecting metabolites. Pathways considered in the model are enclosed and highlighted in different colors: red, glycolysis; blue, pentose phosphate pathways; orange, TCA cycle, and green glycogen metabolism. The metabolites enclosed in ellipses are considered to be in fast equilibrium. List of abbreviations for metabolites: glu, glutamate; glc, glucose; glgn, glycogen; lac, lactate; g6p, glucose 6 phosphate; fbp, fructose 1,6-bisphosphate; f6p, fructose 6-phosphate; g3p, glyceraldehyde 3-phosphate; dhap, dihydroxyacetone phosphate; pyr, pyruvate; accoa, acetyl coenzyme A; pep, phosphoenolpyruvate; e4p, erythrose 4-phosphate; r5p, ribose 5-phosphate; s7p, sedoheptulose 7-phosphate; xu5p, xylulose 5-phosphate; cit, citrate; oaa, oxaloacetic acid; mal, malate; adp, adenosine diphosphate, and atp, adenosine triphosphate. Enzymes: hk, hexokinase; g6pase, glucose 6-phosphatase; g6pdh: glucose 6-phosphate dehydrogenase; gp, glycogen phosphorylase; gs, glycogen synthase; pfk, phosphofructokinase; fbp, fructose 1,6-bisphosphatase; ald, aldolase; pk, pyruvate kinase; pepck, phosphoenolpyruvate carboxykinase; pdh, pyruvate dehydrogenase complex; pc, pyruvate carboxylase; cs, citrate synthase; atpase, ATP synthesis; pepg3, pathway pep→g3p; g3pep, pathway g3p→pep; mal-oaa, pathway mal→oaa; oaa-mal, pathway oaa→mal; transaldolase activity, ta1, f6p→s7p; ta2: s7p→f6p; ta3, f6p↔g3p; and ta4, s7p↔e4p; transketolase activity: tk1, x5p→s7p; tk2, s7p→x5p; tk3, f6p→x5p; tk4, x5p→f6p; tk5, f6p→s7p; tk6, s7p→f6p; tk7, x5p↔g3p; tk8, f6p↔e4p; and tk9, r5p↔s7p.
